MNXR155302: Cardiolipin Synthase,mitochondria

Reaction: Cardiolipin(plasmodium) (MNXM1092719) + glycerol (MNXM89612) = 2 Phosphatidyl glycerol(plasmodium) (MNXM1093950)
Not balanced or not checked.
Compounds:
- Cardiolipin(plasmodium) (MNXM1092719; biggM:clpn_pf_16_0_18_1_16_0_18_1)
- glycerol (MNXM89612; chebi:17754), C3H8O3, charge 0, SMILES OCC(O)CO
- Phosphatidyl glycerol(plasmodium) (MNXM1093950; biggM:pglyc_pf_16_0_18_1)

The same reaction in each source database:
- BiGG CLPNSm_pf (Cardiolipin Synthase,mitochondria): Glycerol + Cardiolipin(plasmodium) = 2 Phosphatidyl glycerol(plasmodium)
